Konduru2020 - Genome-scale metabolic reconstruction and in silico analysis of rice leaf blight pathogen, Xanthomonas oryzae (BioModels MODEL1912100001): Valine, leucine and isoleucine biosynthesis
Organism: Xanthomonas oryzae
11 reactions and 11 genes.

1. Methylcrotonoyl-CoA carboxylase (MCCC), EC 6.4.1.4
   3-Methylbut-2-enoyl-CoA + ATP + Bicarbonate -> 3-Methylglutaconyl-CoA + ADP + Phosphate  (cytosol or cell or cytosol)
   Genes: XOO4377 and XOO4378

2. HIBCHL, EC 4.2.1.17
   2-Methylprop-2-enoyl-CoA + H2O <-> (S)-3-Hydroxyisobutyryl-CoA  (cytosol or cell or cytosol)
   Genes: XOO1848 or XOO2452

3. 3-isopropylmalate dehydrogenase (IPMD), EC 1.1.1.85
   3-Carboxy-2-hydroxy-4-methylpentanoate + NAD+ <-> 3-Carboxy-4-methyl-2-oxopentanoate + H+ + NADH  (cytosol or cell or cytosol)
   Genes: XOO0940

4. IPMDH, EC 1.1.1.85
   3-Carboxy-4-methyl-2-oxopentanoate + H+ -> 4-Methyl-2-oxopentanoate + CO2  (cytosol or cell or cytosol)
   Note: spontaneous reaction

5. Dihydroxy-acid dehydratase (2,3-dihydroxy-3-methylbutanoate) (DHAD1), EC 4.2.1.9
   (R)-2,3-Dihydroxy-3-methylbutanoate -> 3-Methyl-2-oxobutanoate + H2O  (cytosol or cell or cytosol)
   Genes: XOO4231

6. 2-isopropylmalate synthase (IPPS), EC 2.3.3.13
   3-Methyl-2-oxobutanoate + Acetyl-CoA + H2O -> 3-Carboxy-3-hydroxy-4-methylpentanoate + CoA + H+  (cytosol or cell or cytosol)
   Genes: XOO0941

7. IPMHL, EC 4.2.1.33
   3-Carboxy-3-hydroxy-4-methylpentanoate <-> 2-Isopropylmaleate + H2O  (cytosol or cell or cytosol)
   Genes: XOO0936 and XOO0937

8. VPAMT, EC 2.6.1.66
   3-Methyl-2-oxobutanoate + L-Alanine -> Pyruvate + L-Valine  (cytosol or cell or cytosol)
   Genes: XOO1094

9. KARA2i, EC 1.1.1.86
   (S)-2-Aceto-2-hydroxybutanoate + H+ + NADPH <-> (R)-2,3-Dihydroxy-3-methylpentanoate + NADP+  (cytosol or cell or cytosol)
   Genes: XOO0946

10. Dihydroxy-acid dehydratase (2,3-dihydroxy-3-methylpentanoate) (DHAD2), EC 4.2.1.9
   (R)-2,3-Dihydroxy-3-methylpentanoate -> (S)-3-Methyl-2-oxopentanoate + H2O  (cytosol or cell or cytosol)
   Genes: XOO4231

11. DHMPHL, EC 4.2.1.9
   (R)-2,3-Dihydroxy-3-methylpentanoate -> (S)-3-Methyl-2-oxopentanoate + H2O  (cytosol or cell or cytosol)
   Genes: XOO4231